RHEA:48972: phosphite(out) + ATP + H2O = phosphite(in) + ADP + phosphate + H(+)

Left side:
- phosphite [phosphorous acid] (outside): CHEBI:36361; formula H3O3P, charge 0; SMILES OP(O)O
- ATP [ATP(4−)]: CHEBI:30616; formula C10H12N5O13P3, charge -4; SMILES Nc1ncnc2c1ncn2[C@@H]1O[C@H](COP(=O)([O-])OP(=O)([O-])OP(=O)([O-])[O-])[C@@H](O)[C@H]1O
- H2O [water]: CHEBI:15377; formula H2O, charge 0; SMILES O
Right side:
- phosphite [phosphorous acid] (inside): CHEBI:36361; formula H3O3P, charge 0; SMILES OP(O)O
- ADP [ADP(3−)]: CHEBI:456216; formula C10H12N5O10P2, charge -3; SMILES Nc1ncnc2c1ncn2[C@@H]1O[C@H](COP(=O)([O-])OP(=O)([O-])[O-])[C@@H](O)[C@H]1O
- phosphate [hydrogenphosphate]: CHEBI:43474; formula HO4P, charge -2; SMILES O=P([O-])([O-])O
- H(+) [hydron]: CHEBI:15378; formula H, charge 1; SMILES [H+]
Reaction SMILES (left to right): [H]OP(O[H])O[H].NC1=NC=NC2=C1N=CN2[C@@H]1O[C@H](COP(=O)([O-])OP(=O)([O-])OP(=O)([O-])[O-])[C@@H](O)[C@H]1O.[H]O[H]>>[H]OP(O[H])O[H].NC1=NC=NC2=C1N=CN2[C@@H]1O[C@H](COP(=O)([O-])OP(=O)([O-])[O-])[C@@H](O)[C@H]1O.O=P([O-])([O-])O.[H+]
Status: approved, transport across a membrane, chemically balanced.

Enzymes curated in Swiss-Prot (1 proteins, 1 organisms):
- Stutzerimonas stutzeri (Pseudomonas stutzeri): ptxA, Phosphite import ATP-binding protein PxtA (O69051)

Literature: PMID:15231805, PMID:9791102
